RHEA:28394: L-Ala-D/L-Glu epimerase

Enzyme classification: EC 5.1.1.20, L-Ala-D/L-Glu epimerase
Equation: L-alanyl-L-glutamate = L-alanyl-D-glutamate
Left side:
- L-alanyl-L-glutamate [L-alanyl-L-glutamate(1−)]: CHEBI:61396; formula C8H13N2O5, charge -1; SMILES C[C@H]([NH3+])C(=O)N[C@@H](CCC(=O)[O-])C(=O)[O-]
Right side:
- L-alanyl-D-glutamate [L-alanyl-D-glutamate(1−)]: CHEBI:61395; formula C8H13N2O5, charge -1; SMILES C[C@H]([NH3+])C(=O)N[C@H](CCC(=O)[O-])C(=O)[O-]
Reaction SMILES (left to right): C[C@H]([NH3+])C(=O)N[C@@H](CCC(=O)[O-])C(=O)[O-]>>C[C@H]([NH3+])C(=O)N[C@H](CCC(=O)[O-])C(=O)[O-]
Status: approved, chemically balanced.
Gene Ontology function: GO:0103031 L-Ala-D/L-Glu epimerase activity
Cross-references: EcoCyc RXN0-5228; MetaCyc RXN0-5228

Enzymes curated in Swiss-Prot (6 proteins, 6 organisms):
- Bacillus subtilis (strain 168): ykfB, L-Ala-D/L-Glu epimerase (O34508; experimental; PMID:11747447)
- Clostridium acetobutylicum (strain ATCC 824 / DSM 792 / JCM 1419 / IAM 19013 / LMG 5710 / NBRC 13948 / NRRL B-527 / VKM B-1787 / 2291 / W): CA_C0192, L-Ala-D/L-Glu epimerase (Q97MK4; experimental; PMID:11747447)
- Escherichia coli (strain K12): ycjG, L-Ala-D/L-Glu epimerase (P51981; experimental; PMID:11747447)
- Thermotoga maritima (strain ATCC 43589 / DSM 3109 / JCM 10099 / NBRC 100826 / MSB8): TM_0006, L-Ala-D/L-Glu epimerase (Q9WXM1; experimental; PMID:11747447, PMID:19000819)
- Bacteroides thetaiotaomicron (strain ATCC 29148 / DSM 2079 / JCM 5827 / CCUG 10774 / NCTC 10582 / VPI-5482 / E50): BT_1313, L-Ala-D/L-Glu epimerase (Q8A861)
- Francisella tularensis subsp. novicida (strain ATCC 15482 / CCUG 33449 / U112): FTN_0700, L-Ala-D/L-Glu epimerase (A0Q5S7)

Literature: PMID:11747447
